New Model (BioModels BIOMD0000000882, file MODEL1008060001_url.xml)

Organism: Homo sapiens
Annotated as: DOID:0050117, GO:0016032

Munz2009 - Zombie SIZRC
This is the model with an latent infection and cure for zombies described in the article.
This model was originally created by libAntimony v1.4 (using libSBML 3.4.1).
This model is described in the article:
When zombies attack!: Mathematical modelling of an outbreak of zombie infection
P. Munz, I. Hudea, J. Imad and R.J. Smith?
Infectious Disease Modelling Research Progress 2009, chapter 4, pp 133-150. Editors: Jean Michel Tchuenche and C. Chiyaka; Nova Science Publishers, Inc., NY, USA.
Abstract:
Zombies are a popular figure in pop culture/entertainment and they are usually portrayed as being brought about through an outbreak or epidemic. Consequently, we model a zombie attack, using biological assumptions based on popular zombie movies. We introduce a basic model for zombie infection, determine equilibria and their stability, and illustrate the outcome with numerical solutions. We then refine the model to introduce a latent period of zombification, whereby humans are infected, but not infectious, before becoming undead. We then modify the model to include the effects of possible quarantine or a cure. Finally, we examine the impact of regular, impulsive reductions in the number of zombies and derive conditions under which eradication can occur. We show that only quick, aggressive attacks can stave off the doomsday scenario: the collapse of society as zombies overtake us all.

Compartments: environment (size 1)

Species
- Susceptible: symbol S
- Infected: symbol I; initial 0
- Zombie: symbol Z; initial 1
- Removed: symbol R; initial 0

Reactions
1. birth: (nothing) => Susceptible
   rate = p
2. death_healthy: Susceptible => Removed
   rate = delta * S
3. infection: Susceptible => Infected
   modifier: Zombie (raises the rate)
   rate = beta * S * Z
4. natural_death_infected: Infected => Removed
   rate = delta * I
5. zombification_infected: Infected => Zombie
   rate = rho * I
6. cure: Zombie => Susceptible
   rate = c * Z
7. resurrection: Removed => Zombie
   rate = zeta * R
8. destruction: Zombie => Removed
   modifier: Susceptible (raises the rate)
   rate = alpha * S * Z

Rules and equations
- p = S * delta

Parameters
N (starting Population) = 500 individuals(thousands); delta = 0.0001 per day; beta = 0.0095 per day per thousand individuals; rho = 0.05 per day; zeta = 0.0001 per day; alpha = 0.005 per day per thousand individuals; c = 0.5 per day

Initial assignments
- S = N